CFB,C3 complex with H2O

Organism: Homo sapiens
Cofactors: Water

Regulation:
CFB,C3 complex with H2O activates (+) Complement C3b
CFB,C3 complex with H2O activates (+) Complement C3a

Subunits:
Complement factor B (CFB, UniProt P00751), EC 3.4.21.47. Factor B which is part of the alternate pathway of the complement system is cleaved by factor D into 2 fragments: Ba and Bb. Bb, a serine protease, then combines with complement factor 3b to generate the C3 or C5 convertase. It has also been implicated in proliferation and differentiation of preactivated B-lymphocytes, rapid spreading of peripheral blood monocytes, stimulation of lymphocyte blastogenesis and lysis of erythrocytes. Ba inhibits the proliferation of preactivated B-lymphocytes.
Complement C3 (C3, UniProt P01024). C3 plays a central role in the activation of the complement system. Its processing by C3 convertase is the central reaction in both classical and alternative complement pathways. After activation C3b can bind covalently, via its reactive thioester, to cell surface carbohydrates or immune aggregates.